taurocholate (Homo sapiens): relations recorded in Recon X
Pathway Commons derived these pairs by rule from the database's reactions. Any PMIDs belong to those reactions, and may not test the pair.

taurocholate is produced from choloyl-CoA(4-) [PMID 2037576, 3741411, 6884990, 8034703, 10884298, 11980911 and 5 more]; taurine [PMID 3741411, 6884990, 10884298, 12239217, 12543708, 15026425].
taurocholate is used to produce choloyl-CoA(4-) [PMID 3741411, 6884990, 10884298, 12239217, 12543708, 15026425]; taurine [PMID 3741411, 6884990, 10884298, 12239217, 12543708, 15026425].
taurocholate reacts with coenzyme A(4-) [PMID 3741411, 6884990, 10884298, 12239217, 12543708, 15026425]; pectin [PMID 9808647, 12537466, 16925468].